L-arginine degradation XI

Source: MetaCyc pathway diagram

Processes:
1. 2-oxoglutarate + arg <=> 5-guanidino-2-oxopentanoate + glu
   catalysed by: ArgM; arginine-α-ketoglutarate transaminase (needs or is activated by PLP) (inhibited by p-chloromercuribenzoate, phenylhydrazine, Hg2+)
2. H2O + 5-guanidino-2-oxopentanoate => urea + 5-amino-2-oxopentanoate
   catalysed by: 2-ketoarginine ureohydrolase; 2-ketoarginine ureohydrolase / guanidinobutyrase (inhibited by thioglycolate)

Identifier: PWY-5024
